Organism: Homo sapiens
Source: DisGeNet, disease

Members (2):
- BMPR1A, SMAD4

Category: Smad4-Related Juvenile Polyposis